Mammalian “Obesogen” Tributyltin Targets Hepatic Triglyceride Accumulation and the Transcriptional Regulation of Lipid Metabolism in the Liver and Brain of Zebrafish
The Mammalian “Obesogen” Tributyltin Targets Hepatic Triglyceride Accumulation and the Transcriptional Regulation of Lipid Metabolism in the Liver and Brain of Zebrafish. Angeliki Lyssimachou, et al. PLoS One. 2015;10(12):e0143911. PMC4669123, F1

Adipogenesis is characterized by the expression of PPARγ, C/EBP-family members and SREBP. Insulin, glucocorticoids or IGF stimulate the expression of C/EBPβ, which in turn stimulates the expression of EBPα and PPARγ. Upon stimulation, PPARγ forms a heterodimer with RXR and together with EBPα regulate the expression of genes involved in adipogenesis and lipogenesis []. C/EBPα and C/EBPβ also regulate the expression of 11β-HSD1 and 11β-HSD2 (which catalyse the activation and deactivation, respectively, of cortisol and regulate glucocorticoid metabolism) [] and of IGF-I and IGF-II (which regulate growth, cell proliferation and development) [, ]. SREBP1 and ChREBP, are stimulated upon insulin and glucose secretion, respectively, and regulate synergistically the expression of the de novo lipogenesis enzymes FASn and ACCα [] that catalyse fatty acid synthesis. SREBP1 also regulates the expression of PPARγ []. Fatty acid catabolism through β-oxidation in peroxisomes is catalysed by ACOX1 []. Excess fatty acids derived from food, break-down from stored fat or synthesized through de novo lipogenesis are converted to triglycerides through a pathway the last step of which is catalysed by the DGAT2 enzyme. The transcriptional regulation of DGAT2 is also regulated by EBPβ and to a lesser extent by EBPα [].

Possible Homo sapiens genes, matched automatically to the figure's text: DGAT2, FASN, ACOX1
